SEED subsystem: Nonmevalonate Branch of Isoprenoid Biosynthesis

Major terpenoid building blocks, isopentenyl diphosphate (IPP) and dimethylallyl diphosphate (DMAPP), are produced via two different biosynthetic routes: in some species by the so-called mevalonate pathway, and in others by the non-mevalonate or DOXP pathway. Both pathways produce the same key building blocks (IPP and DMAPP), essential in all forms of cellular life. They have apparently involved completely independently, and they share only one enzyme – Isopentenyl-diphosphate delta-isomerase (IPDDI). Historically the mevalonate pathway and its enzymes were thoroughly studied in eukaryotes. Some bacteria also use mevalonate pathway, and all of the corresponding genes were identified based on homology with eukaryotic counterparts [Ref.2,3]. Although usually bacteria have only one of the two pathways, there are exceptions: Listeria has boths. Plants also have both, but one of them (DOXP) is of plastid (bacterial) origin. All other eukaryotes and archaea appear to have only mevalonate pathway. ISPC seems to be a missing gene in Brucella ssp. Reconstruction of the mevalonate pathway in archaea including conjectures for some locally missing genes was described [Ref.4]. The alternative DOXP pathway, characteristic of most bacteria was not recognized until very recently (for a review see [Ref.5]), and some aspects of it remained obscure until recently [Ref.6,7].

This subsystem shows just the nonmevalonate component of isoprenoid biosynthesis.